MNXR205219: reaction in the MetaNetX namespace

Reaction: GDP (MNXM1103285) + (Gal)4 (Glc)1 (GlcNAc)3 (LFuc)2 (Cer)1 (MNXM1563769) = GDP-L-fucose (MNXM1364175) + (Gal)4 (Glc)1 (GlcNac)3 (LFuc)1 (Cer)1 (MNXM1563971)
Not balanced or not checked.

The same reaction in each source database:
- VMH HMR_0894: GDP-L-fucose(2-) + (Gal)4 (Glc)1 (GlcNac)3 (LFuc)1 (Cer)1 => GDP + (Gal)4 (Glc)1 (GlcNAc)3 (LFuc)2 (Cer)1
